# cAMP-dependent protein kinase catalytic subunit alpha  PRKACA (cAMP-dependent protein kinase catalytic subunit alpha, PRKACA, UniProt P17612)

Organism: Homo sapiens
EC: 2.7.11.11

## Function
Phosphorylates a large number of substrates in the cytoplasm and the nucleus

## Reactions it takes part in
cAMP => cAMP-dependent protein kinase catalytic subunit alpha  PRKACA
cAMP-dependent protein kinase catalytic subunit alpha  PRKACA => Nitric oxide synthase, endothelial NOS3
cAMP-dependent protein kinase catalytic subunit alpha  PRKACA => Proto-oncogene tyrosine-protein kinase Src SRC

## Regulation
cAMP activates (+) cAMP-dependent protein kinase catalytic subunit alpha  PRKACA
cAMP-dependent protein kinase catalytic subunit alpha  PRKACA activates (+) Nitric oxide synthase, endothelial NOS3